A KEGG ortholog group

## Pathways
  Cell cycle (map04110)
  Oocyte meiosis (map04114)
  Ubiquitin mediated proteolysis (map04120)
  Progesterone-mediated oocyte maturation (map04914)
  Human T-cell leukemia virus 1 infection (map05166)

## Functional classification
  KEGG Orthology (KO) > Brite Hierarchies > Protein families: genetic information processing > Ubiquitin system
  KEGG Orthology (KO) > Brite Hierarchies > Protein families: genetic information processing > Chromosome and associated proteins
  Ubiquitin system > Ubiquitin ligases (E3) > Multi subunit type E3 > APC/C > Other subunits
  Chromosome and associated proteins > Eukaryotic type > Sister chromatid separation proteins > APC/C complex

The ortholog described above: anaphase-promoting complex subunit 13
KEGG ortholog K12456
Symbol: APC13, ANAPC13

## Genes in model organisms
  Homo sapiens (human): ANAPC13
  Mus musculus (house mouse): Anapc13
  Drosophila melanogaster (fruit fly): CG33981
  Arabidopsis thaliana (thale cress): BNS
  Rattus norvegicus (rat): Anapc13
  Danio rerio (zebrafish): anapc13
  Oryza sativa japonica (Japanese rice): 4344013

## References
  Schwickart M et al. Swm1/Apc13 is an evolutionarily conserved subunit of the anaphase-promoting complex stabilizing the association of Cdc16 and Cdc27. Mol Cell Biol 24:3562-76 (2004) doi:10.1128/MCB.24.8.3562-3576.2004
